Deleted entry
EC 1.1.1.128
Class: Oxidoreductases > Acting on the CH-OH group of donors > With NAD+ or NADP+ as acceptor

Comment:
Deleted entry: L-idonate 2-dehydrogenase. The reaction described is covered by EC 1.1.1.264.

History:
EC 1.1.1.128 created 1972, modified 1976, deleted 2012
